Pathway: L-alanine degradation via dehydrogenase pathway
Organism: Staphylococcus aureus (strain Mu50 / ATCC 700699)

Class: Amino-acid degradation

Sub-pathway: NH(3) and pyruvate from L-alanine
Step 1 of 1: Alanine dehydrogenase 1, gene ald1 (SAV1439), UniProt P63478, EC 1.4.1.1
  L-alanine + NAD(+) + H2O = pyruvate + NH4(+) + NADH + H(+) [RHEA:18405]
Step 1 of 1: Alanine dehydrogenase 2, gene ald2 (SAV1709), UniProt Q931P7, EC 1.4.1.1
  L-alanine + NAD(+) + H2O = pyruvate + NH4(+) + NADH + H(+) [RHEA:18405]
  Function: May play a role in cell wall synthesis as L-alanine is an important constituent of the peptidoglycan layer.
